Curated chemical-gene interactions, Comparative Toxicogenomics Database
Organism: Homo sapiens

The compound results in increased expression of mRNA:
- CYP11B2 (PMID 12193581)

The compound deficiency affects the folding of protein:
- KCNH2 (PMID 19139152)

The compound results in decreased activity of protein:
- KLK1 (PMID 15558947)

The compound results in increased expression of protein:
- KLK1 (PMID 11912256)

The compound results in increased activity of protein:
- KLK8 (PMID 16800733)

The compound results in increased secretion of protein:
- SST (PMID 16601281)

Interactions in context:
- [Colforsin co-treated with 1-Methyl-3-isobutylxanthine] affects the reaction [[Phenylephrine binds to and results in increased activity of ADRA1A protein] which affects the transport of the compound] (PMID 19419905)
- KT 5720 inhibits the reaction [[Phenylephrine results in increased activity of ADRA1A protein] which results in decreased transport of the compound] (PMID 15365637)
- [Phenylephrine binds to and results in increased activity of ADRA1A protein] which affects the transport of the compound (PMID 19419905)
- [Phenylephrine results in increased activity of ADRA1A protein] which affects the transport of the compound (PMID 15365637)
- Prazosin inhibits the reaction [[Phenylephrine results in increased activity of ADRA1A protein] which results in decreased transport of the compound] (PMID 15365637)
- Ro 32-0432 inhibits the reaction [[Phenylephrine results in increased activity of ADRA1A protein] which results in decreased transport of the compound] (PMID 15365637)
- [[Colforsin co-treated with 1-Methyl-3-isobutylxanthine] results in increased activity of [ADRB1 protein binds to ADRB2 protein]] affects the reaction [KCNH2 protein results in increased transport of the compound] (PMID 19419905)
- [Albuterol binds to and results in increased activity of ADRB2 protein] which results in decreased abundance of the compound (PMID 8102213)
- [Fenoterol binds to and results in increased activity of ADRB2 protein] which results in decreased abundance of the compound (PMID 8102213)
- [Terbutaline binds to and results in increased activity of ADRB2 protein] which results in increased abundance of the compound (PMID 17292646)
- AGT protein results in decreased abundance of the compound (PMID 12869368)
- BIRC2 protein affects the susceptibility to the compound (PMID 9886081)
- BIRC3 protein affects the susceptibility to the compound (PMID 9886081)
- the compound inhibits the reaction [tetrachlorobenzoquinone results in increased secretion of CASP1 protein modified form] (PMID 26901245)
- calmidazolium inhibits the reaction [the compound results in increased expression of CYP11B2 mRNA] (PMID 12193581)
- KN 93 inhibits the reaction [the compound results in increased expression of CYP11B2 mRNA] (PMID 12193581)
- ESR1 protein promotes the reaction [Estradiol inhibits the reaction [the compound results in increased secretion of gamma-Aminobutyric Acid]] (PMID 19211896)
- the compound inhibits the reaction [tetrachlorobenzoquinone results in increased secretion of IL1B protein modified form] (PMID 26901245)
- 4-Aminopyridine inhibits the reaction [KCNA10 protein results in increased transport of the compound] (PMID 10836990)
- 4-O-methyl-12-O-tetradecanoylphorbol 13-acetate inhibits the reaction [KCNA10 protein results in increased transport of the compound] (PMID 10836990)
- Barium inhibits the reaction [KCNA10 protein results in increased transport of the compound] (PMID 10836990)
- KCNA10 protein results in increased transport of the compound (PMID 10836990)
- Pimozide inhibits the reaction [KCNA10 protein results in increased transport of the compound] (PMID 10836990)
- Verapamil inhibits the reaction [KCNA10 protein results in increased transport of the compound] (PMID 10836990)
- KCNA5 protein results in increased transport of the compound (PMID 17428690)
- [KCNQ1 protein binds to KCNE1 protein] which affects the transport of the compound (PMID 16909339)
- [KCNH2 protein binds to KCNE2 protein] which results in increased transport of the compound (PMID 15679475)
- E 4031 inhibits the reaction [Flufenamic Acid promotes the reaction [KCNH2 protein results in increased transport of the compound]] (PMID 12359267)
- E 4031 inhibits the reaction [Niflumic Acid promotes the reaction [KCNH2 protein results in increased transport of the compound]] (PMID 12359267)
- Flufenamic Acid promotes the reaction [KCNH2 protein results in increased transport of the compound] (PMID 12359267)
- Fluoxetine inhibits the reaction [KCNH2 protein results in increased transport of the compound] (PMID 11805215)
- [Gatifloxacin binds to and results in decreased activity of KCNH2 protein] which results in decreased export of the compound (PMID 34058295)
- [Hydroxychloroquine binds to and results in decreased activity of KCNH2 protein] which results in decreased export of the compound (PMID 34058295)
- [iron(III)-ascorbic acid complex results in increased abundance of Reactive Oxygen Species] affects the reaction [KCNH2 protein affects the transport of the compound] (PMID 9326673)
- [KCNH2 protein binds to KCNH2 protein] which results in increased transport of the compound (PMID 15679475)
- KCNH2 protein results in increased transport of the compound (PMID 11805215, 12359267, 17624316)
- Niflumic Acid promotes the reaction [KCNH2 protein results in increased transport of the compound] (PMID 12359267)
- Phenylephrine affects the reaction [KCNH2 protein results in increased transport of the compound] (PMID 19419905)
- the compound affects the reaction [dofetilide analog inhibits the reaction [dofetilide binds to KCNH2 protein]] (PMID 24200993)
- the compound affects the stability of and affects the localization of KCNH2 protein modified form (PMID 19139152)
- the compound inhibits the reaction [Amiodarone results in decreased activity of KCNH2 protein] (PMID 15618689)
- the compound inhibits the reaction [azimilide results in decreased activity of KCNH2 protein] (PMID 16960444)
- the compound inhibits the reaction [dofetilide results in decreased activity of KCNH2 protein] (PMID 16960444)
- the compound inhibits the reaction [Dronedarone results in decreased activity of KCNH2 protein] (PMID 15618689)
- the compound inhibits the reaction [Gramicidin results in decreased expression of KCNH2 protein modified form] (PMID 19139152)
- the compound inhibits the reaction [Quinidine results in decreased activity of KCNH2 protein] (PMID 16960444)
- the compound inhibits the reaction [Sotalol results in decreased activity of KCNH2 protein] (PMID 16960444)
- the compound promotes the reaction [Astemizole binds to KCNH2 protein] (PMID 24200993)
- the compound promotes the reaction [dofetilide binds to KCNH2 protein] (PMID 24200993)
- KCNJ1 protein mutant form results in decreased transport of the compound (PMID 12911542)
- KCNJ1 protein results in increased transport of the compound (PMID 12911542)
- Barium inhibits the reaction [KCNJ12 protein results in increased transport of the compound] (PMID 15958527)
- KCNJ12 protein results in increased transport of the compound (PMID 15958527)
- Barium inhibits the reaction [KCNJ14 protein results in increased transport of the compound] (PMID 17347781)
- KCNJ14 protein results in increased transport of the compound (PMID 10942728, 17347781)
- Barium inhibits the reaction [KCNJ2 protein results in increased transport of the compound] (PMID 15958527, 17347781)
- KCNJ2 protein results in increased transport of the compound (PMID 12598232, 15958527, 17347781)
- KCNJ4 protein results in increased transport of the compound (PMID 12598232)
- KCNJ6 protein results in increased transport of the compound (PMID 11707631)
- Arachidonic Acid promotes the reaction [KCNK10 protein results in increased transport of the compound] (PMID 16075240)
- Diltiazem inhibits the reaction [KCNK10 protein results in increased transport of the compound] (PMID 16075240)
- Flufenamic Acid promotes the reaction [KCNK10 protein results in increased transport of the compound] (PMID 16075240)
- Halothane promotes the reaction [KCNK10 protein results in increased transport of the compound] (PMID 16075240)
- Mefenamic Acid promotes the reaction [KCNK10 protein results in increased transport of the compound] (PMID 16075240)
- Niflumic Acid promotes the reaction [KCNK10 protein results in increased transport of the compound] (PMID 16075240)
- Barium inhibits the reaction [KCNK18 protein results in increased transport of the compound] (PMID 12754259)
- Glyburide inhibits the reaction [KCNK18 protein results in increased transport of the compound] (PMID 12754259)
- KCNK18 protein results in increased transport of the compound (PMID 12754259, 18568022)
- Lidocaine inhibits the reaction [KCNK18 protein results in increased transport of the compound] (PMID 12754259)
- Propafenone inhibits the reaction [KCNK18 protein results in increased transport of the compound] (PMID 12754259)
- Quinidine inhibits the reaction [KCNK18 protein results in increased transport of the compound] (PMID 12754259)
- Quinine inhibits the reaction [KCNK18 protein results in increased transport of the compound] (PMID 12754259)
- sanshool inhibits the reaction [KCNK18 protein results in increased transport of the compound] (PMID 18568022)
- triethanolamine inhibits the reaction [KCNK18 protein results in increased transport of the compound] (PMID 12754259)
- Arachidonic Acid promotes the reaction [KCNK2 protein results in increased transport of the compound] (PMID 16075240)
- Diltiazem inhibits the reaction [KCNK2 protein results in increased transport of the compound] (PMID 16075240)
- Flufenamic Acid promotes the reaction [KCNK2 protein results in increased transport of the compound] (PMID 16075240)
- Halothane promotes the reaction [KCNK2 protein results in increased transport of the compound] (PMID 16075240)
- Mefenamic Acid promotes the reaction [KCNK2 protein results in increased transport of the compound] (PMID 16075240)
- Niflumic Acid promotes the reaction [KCNK2 protein results in increased transport of the compound] (PMID 16075240)
- [KCNK3 protein binds to KCNK9 protein] which results in increased transport of the compound (PMID 18568022)
- KCNK3 protein results in increased transport of the compound (PMID 18568022)
- sanshool inhibits the reaction [[KCNK3 protein binds to KCNK9 protein] which results in increased transport of the compound] (PMID 18568022)
- sanshool inhibits the reaction [KCNK3 protein results in increased transport of the compound] (PMID 18568022)
- Arachidonic Acid promotes the reaction [KCNK4 protein results in increased transport of the compound] (PMID 10767409, 16075240)
- Flufenamic Acid promotes the reaction [KCNK4 protein results in increased transport of the compound] (PMID 16075240)
- KCNK4 protein results in increased transport of the compound (PMID 10767409)
- Mefenamic Acid promotes the reaction [KCNK4 protein results in increased transport of the compound] (PMID 16075240)
- Niflumic Acid promotes the reaction [KCNK4 protein results in increased transport of the compound] (PMID 16075240)
- 4-O-methyl-12-O-tetradecanoylphorbol 13-acetate inhibits the reaction [KCNK9 protein results in increased transport of the compound] (PMID 11431495)
- Bupivacaine inhibits the reaction [KCNK9 protein results in increased transport of the compound] (PMID 11249964)
- Halothane promotes the reaction [KCNK9 protein results in increased transport of the compound] (PMID 11249964)
- KCNK9 protein results in increased transport of the compound (PMID 11249964, 11431495, 18568022)
- sanshool inhibits the reaction [KCNK9 protein results in increased transport of the compound] (PMID 18568022)
- KCNN4 protein affects the reaction [Calcium results in increased transport of the compound] (PMID 11826162)
- KCNN4 protein affects the transport of the compound (PMID 15148241)
- NAIP protein affects the susceptibility to the compound (PMID 9886081)
- NGB protein affects the abundance of the compound (PMID 19154338)
- Barium inhibits the reaction [NPR3 protein affects the reaction [Enterotoxins affects the transport of the compound]] (PMID 11889121)
- Barium inhibits the reaction [NPR3 protein affects the reaction [guanylin affects the transport of the compound]] (PMID 11889121)
- NPR3 protein affects the reaction [Enterotoxins affects the transport of the compound] (PMID 11889121)
- NPR3 protein affects the reaction [guanylin affects the transport of the compound] (PMID 11889121)
- [Guanosine Triphosphate co-treated with the compound] results in decreased activity of POMC protein modified form (PMID 2550106)
- [SCNN1A protein binds to SCNN1B protein binds to SCNN1G protein] which results in increased transport of the compound (PMID 18665318)
- SCT protein results in decreased transport of the compound (PMID 4719217)
- Barium inhibits the reaction [SGK1 protein results in increased transport of the compound] (PMID 12590200)
- Ouabain inhibits the reaction [SGK1 protein results in increased transport of the compound] (PMID 12590200)
- SGK1 protein results in increased transport of the compound (PMID 12590200)
- Barium inhibits the reaction [SGK2 protein results in increased transport of the compound] (PMID 12590200)
- Ouabain inhibits the reaction [SGK2 protein results in increased transport of the compound] (PMID 12590200)
- SGK2 protein results in increased transport of the compound (PMID 12590200)
- Barium inhibits the reaction [SGK3 protein results in increased transport of the compound] (PMID 12590200)
- Ouabain inhibits the reaction [SGK3 protein results in increased transport of the compound] (PMID 12590200)
- SGK3 protein results in increased transport of the compound (PMID 12590200)
- SLC4A1 protein polymorphism affects the transport of the compound (PMID 16227998)
- SLC9A7 protein affects the transport of [the compound co-treated with Protons] (PMID 11279194)
- SLC9A7 protein results in increased uptake of the compound (PMID 11279194)
- SOD2 protein results in decreased abundance of the compound (PMID 19917352)

Effects on cell and tissue processes:
- [[Lipopolysaccharides results in increased susceptibility to 3'-O-(4-benzoyl)benzoyladenosine 5'-triphosphate] which affects export from cell] which results in increased export of the compound, in U937 Cells (PMID 29378952)
- [the compound results in increased negative regulation of membrane potential] which results in increased negative regulation of ion transmembrane transporter activity, in Astrocytes, Cells, Cultured (PMID 12485400)
- [[the compound results in increased negative regulation of membrane potential] which results in increased negative regulation of ion transmembrane transporter activity] which results in decreased uptake of 1-Methyl-4-phenylpyridinium, in Astrocytes, Cells, Cultured (PMID 12485400)
- the compound results in increased negative regulation of membrane potential, in Astrocytes, Cells, Cultured (PMID 12485400)
- the compound results in increased positive regulation of membrane depolarization, in HEK293 Cells (PMID 23054060)
- the compound inhibits the reaction [acetyl phosphate results in increased positive regulation of sequestering of calcium ion], in Blood Platelets, Intracellular Membranes (PMID 7673132)
- [Cholecalciferol affects potassium ion homeostasis] which results in increased abundance of the compound, in Serum (PMID 21179201)
- [posaconazole affects potassium ion homeostasis] which affects the abundance of the compound, in Serum (PMID 31403165)
- [Cyclopenthiazide co-treated with the compound] results in decreased regulation of blood pressure, in Blood Vessels (PMID 3330028)
- Papaverine inhibits the reaction [the compound results in increased vasoconstriction], in Radial Artery (PMID 14688690)
- the compound results in increased vasoconstriction, in Radial Artery (PMID 14688690)

Compound: Potassium (MeSH D011188)
